Type: synthetic organic

Targets:
- IP receptor [PTGIR] (antagonist, selective; pA2 8.5; human; PMID 16331286)
- IP receptor [PTGIR] (antagonist; pKi 6.9; human; PMID 16331286)
- IP receptor [PTGIR] (antagonist; pKB 9.1-9.5; human; PMID 19880449, 21173040)

Ligand: RO3244794